Ortholog: uncharacterized protein
KEGG ortholog K09117

Functional classification:
- KEGG Orthology (KO) > Not Included in Pathway or Brite > Poorly characterized > Function unknown

Genes in model organisms:
- Saccharomyces cerevisiae (budding yeast): AIM41
- Bacillus subtilis subsp. subtilis 168: yqeY
- Mycobacterium tuberculosis H37Rv: Rv3688c
- Pseudomonas aeruginosa PAO1: PA0578

Cross-references:
- COG: COG1610
